EPO1 (SGD:S000004731)
Organism: Saccharomyces cerevisiae S288C
Type: Gene Ontology causal activity model

Annotated activities:
- EPO1 has no recorded molecular function [GO_REF:0000015]
- EPO1 acts in endoplasmic reticulum polarization [PMID 25083872]
Other statements:
- EPO1 (located in cellular bud neck) [PMID 25083872]
- EPO1 (located in cytoplasm) [PMID 11914276]